Organism: Pseudomonas aeruginosa PAO1
Location: Cytoplasmic
General function: cellular amino acid metabolic process, biological_process, tryptophan catabolic process to kynurenine
Specific function: formamidase activity, arylformamidase activity

Gene Ontology
Component: cellular_component
Function: formamidase activity; arylformamidase activity
Process: cellular amino acid metabolic process; biological_process; tryptophan catabolic process to kynurenine

Protein: kynurenine formamidase, KynB (kynB, PA2081)